Pathway: 4-amino-4-deoxy-beta-L-arabinose-lipid A biosynthesis
Organism: Yersinia pestis (strain Pestoides F)

Class: Lipopolysaccharide metabolism

Member: Undecaprenyl phosphate-alpha-4-amino-4-deoxy-L-arabinose arabinosyl transferase, gene arnT (YPDSF_0732), UniProt A4TIM6, EC 2.4.2.43
  4-amino-4-deoxy-alpha-L-arabinopyranosyl di-trans,octa-cis-undecaprenyl phosphate + lipid IVA = lipid IIA + di-trans,octa-cis-undecaprenyl phosphate.
  Location: Cell inner membrane; Multi-pass membrane protein
  Evidence for the pathway: by sequence model
